Reaction: ent-kaur-16-ene (MNXM1188) = stevioside (MNXM727897)
Not balanced or not checked.

The same reaction in each source database:
- KEGG: ent-Kaurene <=> Stevioside
- ModelSEED: ent-Kaurene = Stevioside

Names: R08401

Source identifiers: KEGG R08401, ModelSEED rxn11910
MetaNetX MNXR111946
